Protein complexes predicted from mass spectrometry experiments, hu.MAP 3.0, confidence level 6 of 6 (1 is the highest)
Organism: Homo sapiens
Each line gives the genes, then the name.

SNX16, KIF6, HEATR5A, C21orf91, FEZ2, TBC1D30 -> Complex 11437.1
CORT, HS3ST1, VGF, VIP, BMP4, PMCH, EDDM3A, TWSG1, IL20 -> Complex 11438.1
SH3BGRL, IDI1 -> Complex 11439.1
RNASE3, BLK, SYCP3, SPATA22, GAD1, EPB41L4A -> Complex 11440.1
UBE2W, DNAJC17 -> Complex 11441.1
SFI1, CETN3, SGSM2, PPIP5K2, MCM3AP, CETN2, DNAH14, KIF1A, CETN1, TWIST1, SGSM1, FBXO16, POC5, CCDC191, Q8NDB6, EFCAB11, TDP1, SERGEF -> Complex 11442.1
A6NIL8, CDK15 -> Complex 11443.1
BACE1, KLRC3, NMS -> Complex 11444.1
BECN1, PIK3C3, RUBCN, RUBCNL, UVRAG -> Complex 11445.1
MBD4, PTPN13, PMVK, QSER1, N4BP2, DYNC2H1, CHTF18, CCT8L2, KCTD14, PAPOLG -> Complex 11446.1
FAM107A, TNP2 -> Complex 11447.1
BRAF, DELE1 -> Complex 11448.1
UBE4B, OR7A5, SLC25A42, UBL7 -> Complex 11449.1
PDE2A, GAD2, CADM2, MAP1LC3A, NUFIP1 -> Complex 11450.1
TMEM266, WDR5B, ZNRF2 -> Complex 11451.1
GPR137B, SMC4 -> Complex 11452.1
NUDT21, KHDRBS3, SCAF4, RBM25, SFSWAP, CPSF6, RBM26, PRPF38B, JMJD6, PRPF38A, RP9, KHSRP, CWC25, PHRF1, PUF60, DDX41 -> Complex 11453.1
RP2, SLC35C1, AHSP, LIPT1 -> Complex 11454.1
FAM184A, LRRC61, FAIM, DNAJC27 -> Complex 11455.1
IGFBP4, RAB41, RAB6C -> Complex 11456.1
TRIM38, GPR137B, SMC2, KLKB1, NCAPD3, NCAPH, NCAPD2, NCAPG2, NCAPG, SMC4 -> Complex 11457.1
CDH16, FANCC, FAAP100, FANCB, GRK7, FANCL -> Complex 11458.1
CD6, GRK5, VEZF1, DZIP1, DZIP1L, TIFA, MYNN, CBY1 -> Complex 11459.1
BNIP5, MTHFR, TBC1D17, MMACHC -> Complex 11460.1
FAM3B, TNS2, P2RX5, ITPA, MMP28 -> Complex 11461.1
CYP2D6, ATRAID, KCNIP1 -> Complex 11462.1
NAT2, CPNE1, KLK5 -> Complex 11463.1
SELENOH, GSX2 -> Complex 11464.1
PCK1, SPATA1, ATPSCKMT, NAPRT, ZMYM5 -> Complex 11465.1
GAPDH, RWDD2B, ACY3 -> Complex 11466.1
EIF1AY, BUD23, PSIP1, EIF1AX, SUB1, IFRD2, ZC3H15, THUMPD2, TRMT112, DRG1 -> Complex 11467.1
CBX1, CPLX4, ZNF581 -> Complex 11468.1
CATSPER4, SGF29, TRAF4 -> Complex 11469.1
ARID1A, SS18L1, ACTL6B, SMARCA2, SMARCA4, SMARCB1, SS18, BCL7A, ARID2, BICRAL, SMARCD3, ARID1B, SMARCC2, PHF10, BCL7C, DPF1, DPF3, DPF2, SMARCC1, SMARCD2, SMARCE1, SMARCD1, BCL7B, TEX13B, BRD9, BRD7, BICRA -> Complex 11470.1
ZNF280A, NUCB2, TREM2 -> Complex 11471.1
RASSF2, STK4, STK3, RASSF6, RASSF1 -> Complex 11472.1
CA5A, PITRM1, CGB2, C8orf58, Q8WTQ1, P2RY11, TEKT3, CFAP68 -> Complex 11473.1
NUAK1, CCDC146, TMEM102, RAB3IL1, RAB3IP -> Complex 11474.1
TRAFD1, SSTR1, SPNS3, OR2S2, UBQLN4, UBQLN2, UBQLN1 -> Complex 11475.1
ZNF610, PLEKHA1 -> Complex 11476.1
